EPTC
organism not stated, Comparative Toxicogenomics Database, MeSH C036251

EPTC results in decreased activity of protein:
- ACHE (PMID 21251949)
